bunamidine
Homo sapiens, Comparative Toxicogenomics Database, MeSH C100222

Bunamidine results in decreased activity of protein:
- KCNH2 (PMID 28551711)
